Functional roles, each with the reactions it catalyses.

LSU ribosomal protein L21p
  rxn13782: (nothing) <=> Protein biosynthesis
LSU ribosomal protein L27p
  rxn13782: (nothing) <=> Protein biosynthesis

These steps belong to the SEED subsystem CBSS-176279.3.peg.868.
Class: Clustering-based subsystems